Betamethasone benzoate (USP)
KEGG drug D02286
Also called: Uticort (TN)

Properties:
* Formula: C29H33FO6
* Exact mass: 496.2261
* Mol weight: 496.57

Efficacy:
* Anti-inflammatory, Glucocorticoid receptor agonist

Targets:
* NR3C1 (GR)

Pathways of the targets:
* Neuroactive ligand-receptor interaction (hsa04080)

Class:
* Anti-inflammatory
* DG01955  Corticosteroid
* DG02068  Glucocorticoid

Classification:
* Anatomical Therapeutic Chemical (ATC) classification > A ALIMENTARY TRACT AND METABOLISM > A07 ANTIDIARRHEALS, INTESTINAL ANTIINFLAMMATORY/ANTIINFECTIVE AGENTS > A07E INTESTINAL ANTIINFLAMMATORY AGENTS > A07EA Corticosteroids acting locally > A07EA04 Betamethasone
* Anatomical Therapeutic Chemical (ATC) classification > C CARDIOVASCULAR SYSTEM > C05 VASOPROTECTIVES > C05A AGENTS FOR TREATMENT OF HEMORRHOIDS AND ANAL FISSURES FOR TOPICAL USE > C05AA Corticosteroids > C05AA05 Betamethasone
* Anatomical Therapeutic Chemical (ATC) classification > D DERMATOLOGICALS > D07 CORTICOSTEROIDS, DERMATOLOGICAL PREPARATIONS > D07A CORTICOSTEROIDS, PLAIN > D07AC Corticosteroids, potent (group III) > D07AC01 Betamethasone
* Anatomical Therapeutic Chemical (ATC) classification > D DERMATOLOGICALS > D07 CORTICOSTEROIDS, DERMATOLOGICAL PREPARATIONS > D07X CORTICOSTEROIDS, OTHER COMBINATIONS > D07XC Corticosteroids, potent, other combinations > D07XC01 Betamethasone
* Anatomical Therapeutic Chemical (ATC) classification > H SYSTEMIC HORMONAL PREPARATIONS, EXCL. SEX HORMONES AND INSULINS > H02 CORTICOSTEROIDS FOR SYSTEMIC USE > H02A CORTICOSTEROIDS FOR SYSTEMIC USE, PLAIN > H02AB Glucocorticoids > H02AB01 Betamethasone
* Anatomical Therapeutic Chemical (ATC) classification > R RESPIRATORY SYSTEM > R01 NASAL PREPARATIONS > R01A DECONGESTANTS AND OTHER NASAL PREPARATIONS FOR TOPICAL USE > R01AD Corticosteroids > R01AD06 Betamethasone
* Anatomical Therapeutic Chemical (ATC) classification > R RESPIRATORY SYSTEM > R03 DRUGS FOR OBSTRUCTIVE AIRWAY DISEASES > R03B OTHER DRUGS FOR OBSTRUCTIVE AIRWAY DISEASES, INHALANTS > R03BA Glucocorticoids > R03BA04 Betamethasone
* Anatomical Therapeutic Chemical (ATC) classification > S SENSORY ORGANS > S01 OPHTHALMOLOGICALS > S01B ANTIINFLAMMATORY AGENTS > S01BA Corticosteroids, plain > S01BA06 Betamethasone
* Anatomical Therapeutic Chemical (ATC) classification > S SENSORY ORGANS > S01 OPHTHALMOLOGICALS > S01C ANTIINFLAMMATORY AGENTS AND ANTIINFECTIVES IN COMBINATION > S01CB Corticosteroids/antiinfectives/mydriatics in combination > S01CB04 Betamethasone
* Anatomical Therapeutic Chemical (ATC) classification > S SENSORY ORGANS > S02 OTOLOGICALS > S02B CORTICOSTEROIDS > S02BA Corticosteroids > S02BA07 Betamethasone
* Anatomical Therapeutic Chemical (ATC) classification > S SENSORY ORGANS > S03 OPHTHALMOLOGICAL AND OTOLOGICAL PREPARATIONS > S03B CORTICOSTEROIDS > S03BA Corticosteroids > S03BA03 Betamethasone
* Drug groups > Anti-inflammatory > DG01955  Corticosteroid > DG02068  Glucocorticoid > DG00095  Betamethasone
* Target-based classification of drugs > Nuclear receptors > Estrogen like receptors > 3-Ketosteroid receptor > NR3C1 (GR)

Comment:
* ATC code: A07EA04 C05AA05 D07AC01 D07XC01 H02AB01 R01AD06 R03BA04 S01BA06 S01CB04 S02BA07 S03BA03
* Chemical structure group: DG00095
* Product (DG00095): D00244<JP> D00972<JP> D01357<JP/US> D01637<JP/US> D02032<JP>

Cross-references:
* CAS: 22298-29-9
* PubChem: 7849345
* LigandBox: D02286
* NIKKAJI: J11.413H
